Map showing that ODGHL upregulates COL4A2 to inhibit the JAK/STAT signaling pathway
Oxoglutarate dehydrogenase-like may alleviate the inflammatory response process of epilepsy by inhibiting JAK/STAT signaling pathway through upregulating collagen type IV alpha 2. Wenzeng Wang, et al. Cytojournal. 2025;22(NA). PMC12883102, F7

Map showing that ODGHL upregulates COL4A2 to inhibit the JAK/STAT signaling pathway. Drawn in PowerPoint (v16.0, Microsoft, Redmond, Washington, USA). IL: Interleukin, TNF-α: Tumor necrosis factor-α, COL4A2: Collagen type IV alpha 2, JAK2: Janus Kinase 2, STAT3: Signal transducer and activator of transcription 3, OGDHL: Oxoglutarate dehydrogenase-like

Candidate Homo sapiens genes, from OCR of the figure and alias matching: OGDHL, COL4A2, JAK2, STAT3, TNF
